LexA regulon
Clostridium difficile 630, RegPrecise 3

Biological process: SOS response
Effector: DNA damage
Regulator family: LexA
Regulator locus tag: CD1931
Regulog: LexA - Clostridia-2
Regulator type: Transcription factor
Regulation mode: repressor
Size: 6 genes in 4 operons
Method: comparative genomics reconstruction; positions are relative to the first gene's start codon

Regulated operons:
Operon recA
  Site: GAGAACAAATGTTTGT at -41 (score 5.2)
  recA (CD1328): Recombination protein A
Operon CD1630
  Site: AAAAACTTATGTTTGC at -89 (score 5)
  CD1630: LexA regulated
Operon ruvC-ruvA-ruvB
  Site: TAGAACATAAGTTTTT at -67 (score 5)
  ruvC (CD2807): Crossover junction endodeoxyribonuclease RuvC (EC 3.1.22.4)
  ruvA (CD2806): Holliday junction DNA helicase RuvA
  ruvB (CD2805): Holliday junction DNA helicase RuvB
Operon lexA
  Site: AGGAACAAATGTTTGC at -86 (score 4.8)
  lexA (CD1931): SOS-response repressor and protease LexA (EC 3.4.21.88)
